hinokinin biosynthesis (MetaCyc pathway; reactions matched in BKMS-react)

- (-)-pluviatolide synthase (EC 1.14.19.72): (-)-matairesinol + reduced [NADPH-hemoprotein reductase] + dioxygen = (-)-pluviatolide + oxidized [NADPH-hemoprotein reductase] + H2O
   note: natural substrates, generic, protein
   ids: MetaCyc RXN-16360
-  (EC 1.14.19): (-)-pluviatolide + reduced [NADPH-hemoprotein reductase] + dioxygen = hinokinin + oxidized [NADPH-hemoprotein reductase] + H2O
   note: natural substrates, generic, protein
   ids: MetaCyc RXN-16362
Gene names in square brackets are Swiss-Prot proteins with that EC number.